MNXR205099: reaction in the MetaNetX namespace

Reaction: LysoPA(21:0/0:0) (MNXM1370741) + CoA (MNXM727276) = 2 H(+) (MNXM1) + sn-glycerol 3-phosphate (MNXM66) + Heneicosanoyl Coenzyme A (MNXM744581)
Mass and charge balanced.

The same reaction in each source database:
- VMH HMR_0513: Glycerol 3-phosphate + Heneicosanoyl Coenzyme A => Coenzyme A + 1-Heneicosanoyl-Glycero-3-Phosphate
